GabR regulon
Bacillus amyloliquefaciens FZB42, RegPrecise 3

Biological process: Gamma-aminobutyrate utilization
Effector: Pyridoxal-5-phosphate; Gamma-aminobutyric acid
Regulator family: GntR/MocR
Regulator locus tag: RBAM_004140
Regulog: GabR - Bacillales
Regulator type: Transcription factor
Regulation mode: repressor (activator)
Size: 2 genes in 1 operons
Method: comparative genomics reconstruction; positions are relative to the first gene's start codon

Regulated operons:
- gabT-gabD. Site: TACCAT-(13)-TTGGTA-(10)-TACCAA at -182 (score 12.5). Genes: gabT (RBAM_004150): Gamma-aminobutyrate:alpha-ketoglutarate aminotransferase (EC 2.6.1.19); gabD (RBAM_004160): Succinate-semialdehyde dehydrogenase [NADP+] (EC 1.2.1.16).
